This network represents the interactions among the top-ranked genes participating in fusions in (A)T-cell acute lymphoblastic leukemia and (B) B-cell acute lymphoblastic leukemia
A compiled dataset of molecular pathways associated with fusion genes identified in pediatric cancers. Neetha N. Vellichirammal, et al. Data Brief. 2021 Apr;35:106780. PMC7848762, F4

This network represents the interactions among the top-ranked genes participating in fusions in (A)T-cell acute lymphoblastic leukemia and (B) B-cell acute lymphoblastic leukemia. Biological network analysis was performed using Ingenuity Pathway Analysis (IPA). Input for this analysis is the list of unique genes that form fusions in a cancer type. IPA compares this list to relevant networks, gene regulators, and mechanistic networks based on their connectivity score. Two genes are considered to be connected in a network if a path (edge) is present between them in the network. Arrows indicate gene/protein interactions of molecules (in gray) within genes in the pathway. The shape of the gene represents the molecule/functional class, which are nodes in the network, and the relationship between them is indicated by edges. Genes participating in fusions in each cancer is highlighted in blue in this figure. Biological network analysis was performed using Ingenuity Pathway Analysis (IPA).

Automatic matches of the figure's words to Homo sapiens gene names (unchecked): KIN, LMO2, KMT2A, TAL1, CCND3, LMO1, MELK, TRD
